Organism: Bos taurus (Bovine)

Member: Leukotriene C4 synthase, gene LTC4S, UniProt Q2NKS0, EC 4.4.1.20, 2.5.1.-
  leukotriene A4 + glutathione => leukotriene C4 [RHEA:17617]
  (13S,14S)-epoxy-(4Z,7Z,9E,11E,16Z,19Z)-docosahexaenoate + glutathione => (13R)-S-glutathionyl-(14S)-hydroxy-(4Z,7Z,9E,11E,16Z,19Z)-docosahexaenoate [RHEA:53508]
  Regulation: Inhibited by MK886.
  Location: Nucleus outer membrane; Multi-pass membrane protein. Endoplasmic reticulum membrane; Multi-pass membrane protein. Nucleus membrane; Multi-pass membrane protein
  Function: Catalyzes the conjugation of leukotriene A4 with reduced glutathione (GSH) to form leukotriene C4 with high specificity. Can also catalyze the transfer of a glutathionyl group from glutathione (GSH) to 13(S),14(S)-epoxy-docosahexaenoic acid to form maresin conjugate in tissue regeneration 1 (MCTR1), a bioactive lipid mediator that possess potent anti-inflammatory and proresolving actions.
  Evidence for the pathway: by similarity
Member: Glutathione S-transferase 3, mitochondrial, gene MGST3, UniProt Q3T100, EC 2.5.1.-, 1.11.1.-, 4.4.1.20
  leukotriene A4 + glutathione => leukotriene C4 [RHEA:17617]
  15-deoxy-Delta(12,14)-prostaglandin J2 + glutathione => 15-deoxy-Delta(12,14)-prostaglandin J2-S-(R)-glutathione [RHEA:75963]
  (5S)-hydroperoxy-(6E,8Z,11Z,14Z)-eicosatetraenoate + 2 glutathione => (5S)-hydroxy-(6E,8Z,11Z,14Z)-eicosatetraenoate + glutathione disulfide + H2O [RHEA:48620]
  Location: Mitochondrion outer membrane; Multi-pass membrane protein
  Function: Displays both glutathione S-transferase and glutathione peroxidase activities toward oxyeicosanoids. Catalyzes the Michael addition reaction of reduced glutathione (GSH) to electrophilic eicosanoids to form GSH adducts, as part of detoxification or metabolic shunt processes. Mediates GSH conjugation to leukotriene A4 to form the sulfidopeptide leukotriene C4. Metabolizes cyclopentenone prostanoids, specifically mediates GSH addition at C9 within the cyclopentenone ring of 15-deoxy-Delta12,14-prostaglandin J2 (15dPGJ2) to form 15dPGJ2-glutathione. L-cysteine cannot substitute for GSH. Catalyzes the reduction of eicosanoid peroxides to yield eicosanoid hydroxides.
  Evidence for the pathway: by similarity

Pathway: leukotriene C4 biosynthesis (lipid metabolism) in Bos taurus (Bovine).
